ADH1A (Homo sapiens): relations recorded in Comparative Toxicogenomics Database
Pathway Commons computed the links between genes from records about chemicals. Many just mean that two genes share a chemical or a treatment in the cited papers.

ADH1A catalyses a step that follows the step catalysed by SLC22A1 [PMID 12399160, 19141712, 20103563].
ADH1A controls consumption of abacavir [PMID 12399160]; ethanol [PMID 9982, 270680, 427099, 1755855, 1985938, 4504607 and 9 more]; ethylene glycol [PMID 21167143]; methanol [PMID 9806434, 11128434, 11762128, 12592711, 21167143]; propan-2-ol [PMID 21167143]; thiodiglycol [PMID 16417912].
ADH1A has its expression controlled by AHR [PMID 27055685]; ARNT [PMID 27055685]; INS [PMID 28628672].
ADH1A is affected by 17beta-estradiol [PMID 20106945]; 2,3,7,8-tetrachlorodibenzodioxine [PMID 11489354, 26159488, 27055685]; 3-isobutyl-1-methyl-7H-xanthine [PMID 28628672]; 8'-apo-beta,psi-caroten-8'-al [PMID 17034753]; Arsenic Trioxide [PMID 20458559]; CGP 52608 [PMID 28238834]; CH-223191 [PMID 27055685]; GW 4064 [PMID 34767876]; N-Nitrosopyrrolidine [PMID 32234424]; Senkirkine [PMID 26100227]; aflatoxin B1 [PMID 27153756, 32234424]; all-trans-retinoic acid [PMID 23830798]; benzo[a]pyrene [PMID 27901495, 32234424]; beta-carotene [PMID 17034753]; bosentan [PMID 29761207]; butanal [PMID 26079696]; cimetidine [PMID 23220590]; clavulanic acid [PMID 34767876]; clothianidin [PMID 32201337]; cyclosporin A [PMID 20106945, 30008028]; cylindrospermopsin [PMID 30905859]; dexamethasone [PMID 25047013, 28628672]; endosulfan [PMID 26159488]; enilconazole [PMID 32201337]; ethanol [PMID 23300006].
ADH1A is affected by fomepizole [PMID 21167143]; guggulsterone [PMID 34767876]; indometacin [PMID 28628672]; paracetamol [PMID 30008028]; perfluorononanoic acid [PMID 32588087]; perfluorooctane-1-sulfonic acid [PMID 32588087, 36864359]; perfluorooctanoic acid [PMID 32588087]; phenobarbital [PMID 19084549, 35881160]; potassium bromate [PMID 30008028]; pyrrolizidine alkaloid [PMID 26100227]; senecionine [PMID 26100227]; silicon dioxide [PMID 25895662]; sodium arsenite [PMID 29301061]; thiacloprid [PMID 32201337]; valproic acid [PMID 29154799, 29501571]; zoledronic acid [PMID 24714768].
ADH1A is in a complex with RORA.